Possible Homo sapiens genes, matched automatically to the figure's text: IL4I1

Caption: 6-Mercaptopurine (6MP) is an antimetabolite with antineoplastic and immunosuppressive activities used, usually in combination with other drugs, for treatment of leukemia (Schmiegelow et al., 1994). The 6MP is also active metabolite of the immunosuppressive drug, azathioprine (Dubinsky, 2004). In fact, 6MP is a prodrug, which is activated to 6-thioguanosine-5'-phosphate and 6-thioinosineby hypoxanthine-guanine phosphoribosyltransferase (HGPRT) inside the cell. These metabolites inhibit de novo synthesis of purine, thereby blocking the formation of purine nucleotide and inhibiting DNA synthesis. In addition, 6MP exerts its effect through incorporation into DNA in the form of deoxythioguanosine which results in the disruption of DNA replication (Lennard et al., 1989, Zimm et al., 1984).Apart from the above metabolic pathway, 6MP could also enter the catabolic pathway in which the drug is degraded to its inactive forms. In this pathway, 6MP is oxidized to 6-thiouric acid (6TUA) by xanthine oxidase as the major enzyme and aldehyde oxidase through either 8-hydroxo-6-mercaptopurine (8OH6MP) intermediate or 6-thioxanthine (6TX) intermediate () (Elion, 1967, Rashidi et al., 2007, Van Scoik et al., 1985).
Paper: Simultaneous Determination of 6-Mercaptopurine and its Oxidative Metabolites in Synthetic Solutions and Human Plasma using Spectrophotometric Multivariate Calibration Methods. Mohammad-Hossein Sorouraddin, et al. Bioimpacts. 2011;1(1):53-62. PMC3648948, F1
Pathway figure: 6-Mercaptopurine (6MP) is an antimetabolite with antineoplastic and immunosuppressive activities used, usually in combination with other drugs, for treatment of leukemia (Schmiegelow et al., 1994)
